TFAP2C (transcription factor AP-2 gamma (activating enhancer binding protein 2 gamma))
Signalling relations curated in SPIKE. Organism: Homo sapiens.

- Interacts with: TP53 (IP) [PMID 16713569]; CITED2 (Y2H) [PMID 17145710]; UBE2I (Y2H) [PMID 17145710]